matrix metalloproteinase 13 (MMP13)
Organism: Homo sapiens

Receptors in cell-cell communication lists:
- xxx: listed by Kirouac 2010